iCstr1116FB23 (BioModels MODEL2304270004): Starch and sucrose metabolism
Organism: Corynebacterium striatum
7 reactions and 8 genes.

reaction | equation | compartment | EC | gene rule | PMID
FFSD: Beta-fructofuranosidase | H2O + Sucrose 6-phosphate -> D-Fructose + D-Glucose 6-phosphate | default | 3.2.1.26 | I6I73_05610 | -
G6PP: Glucose-6-phosphate phosphatase | D-Glucose 6-phosphate + H2O -> D-Glucose + Phosphate | default | 3.1.3.58, 3.1.3.9 | I6I73_00500 or I6I73_01430 | -
HEX1: Hexokinase (D-glucose:ATP) | ATP + D-Glucose -> ADP + D-Glucose 6-phosphate + H+ | default | 2.7.1.1, 2.7.1.2 | I6I73_11530 or I6I73_00500 | -
PGMT: Phosphoglucomutase | D-Glucose 1-phosphate <-> D-Glucose 6-phosphate | default | 5.4.2.2, 5.4.2.5, 5.4.2.8 | I6I73_09955 or I6I73_01430 | -
GALUi: UTP-glucose-1-phosphate uridylyltransferase (irreversible) | D-Glucose 1-phosphate + H+ + UTP -> Diphosphate + UDPglucose | default | 2.7.7.64, 2.7.7.9 | I6I73_03550 | -
GLGC: Glucose-1-phosphate adenylyltransferase | ATP + D-Glucose 1-phosphate + H+ -> ADPglucose + Diphosphate | default | 2.7.7.27 | I6I73_02725 | -
TRE6PP: Trehalose-phosphatase | H2O + Alpha,alpha'-Trehalose 6-phosphate -> Phosphate + Trehalose | default | 3.1.3.12 | I6I73_09645 | -

Genes: I6I73_05610, I6I73_00500, I6I73_01430, I6I73_03550, I6I73_02725, I6I73_11530, I6I73_09955, I6I73_09645